Organism: Anaerocellum thermophilum DSM 6725
Source: RegPrecise 3
Regulator type: Transcription factor
Regulation mode: repressor
Size: 3 genes in 2 operons
Method: comparative genomics reconstruction; positions are relative to the first gene's start codon

Regulated operons:
Operon ftr
  Sites: ATTGAAAATGAAAATCAAT at -46 (score 5.9); AATGAAAATCAATTTCAAA at -40 (score 6)
  ftr (Athe_2602): High-affinity Fe2+ permease, FTR family
Operon feoA-feoB
  Site: ATTGAAAATGATTTTCAAT at -96 (score 6.6)
  feoA (Athe_1564): Ferrous iron transport protein A
  feoB (Athe_1563): Ferrous iron transport protein B

Regulon: Fur regulon
Biological process: Iron homeostasis
Effector: Iron ion, (Fe2+)
Regulator family: FUR
Regulator locus tag: Athe_1562
Regulog: Fur - Thermoanaerobacterales
